MNXR188814: Ribosylnicotinamide kinase

Reaction: beta-nicotinamide D-riboside + ATP = H(+) + beta-nicotinamide D-ribonucleotide + ADP
Mass and charge balanced.
Compounds:
- beta-nicotinamide D-riboside (MNXM1101283; chebi:15927), C11H15N2O5, charge 1, SMILES NC(=O)C1=C[N+]([C@@H]2O[C@H](CO)[C@@H](O)[C@H]2O)=CC=C1
- ATP (MNXM3; chebi:30616), C10H12N5O13P3, charge -4, SMILES NC1=NC=NC2=C1N=CN2[C@@H]1O[C@H](COP(=O)([O-])OP(=O)([O-])OP(=O)([O-])[O-])[C@@H](O)[C@H]1O
- H(+) (MNXM1; mnx:PROTON), H, charge 1, SMILES [H+]
- beta-nicotinamide D-ribonucleotide (MNXM355; chebi:14649), C11H14N2O8P, charge -1, SMILES NC(=O)C1=C[N+]([C@@H]2O[C@H](COP(=O)([O-])[O-])[C@@H](O)[C@H]2O)=CC=C1
- ADP (MNXM40333; chebi:456216), C10H12N5O10P2, charge -3, SMILES NC1=NC=NC2=C1N=CN2[C@@H]1O[C@H](COP(=O)([O-])OP(=O)([O-])[O-])[C@@H](O)[C@H]1O
EC numbers: 2.7.1.22 (ribosylnicotinamide kinase)

The same reaction in each source database:
- BiGG RNMK (Ribosylnicotinamide kinase): ADP C10H12N5O10P2 + H+ + NMN C11H14N2O8P = ATP C10H12N5O13P3 + N Ribosylnicotinamide C11H15N2O5
- KEGG R02324 (ATP:N-ribosylnicotinamide 5'-phosphotransferase): ATP + Nicotinamide-beta-riboside <=> ADP + Nicotinamide D-ribonucleotide
- MetaCyc RIBOSYLNICOTINAMIDE-KINASE-RXN: 1-(beta-D ribofuranosyl)nicotinamide + ATP => H+ + beta-nicotinamide D-ribonucleotide + ADP
- Rhea 14017: beta-nicotinamide D-riboside + ATP = beta-nicotinamide D-ribonucleotide + ADP + H(+)
- SABIO-RK 2280: ATP + N-Ribosylnicotinamide = ADP + Nicotinamide nucleotide
- ModelSEED rxn01671 (ATP:N-ribosylnicotinamide 5'-phosphotransferase; R02324; ribosylnicotinamide kinase; ribosylnicotinamide kinase (phosphorylating)): ATP + N-Ribosylnicotinamide = ADP + H+ + Nicotinamide ribonucleotide
- VMH NMNPH: h + ADP + NMN => ATP + N-Ribosylnicotinamide
- VMH RNMK: ATP + N-Ribosylnicotinamide => h + ADP + NMN
